FOXD4L6 (Homo sapiens): relations recorded in Comparative Toxicogenomics Database

FOXD4L6 is affected by aflatoxin B1 [PMID 27153756]; valproic acid [PMID 29154799].